Nucleotide sugars metabolism in Acinetobacter baumannii AYE
Subsystem of Curated model of A. baumannii AYE (BioModels MODEL2406250007), a genome-scale metabolic model of Acinetobacter baumannii AYE. It holds 5 reactions and 2 genes.

1. Glucose-1-phosphate thymidylyltransferase (G1PTT), EC 2.7.7.24
   DTTP + D-Glucose 1-phosphate + H+ -> DTDPglucose + Diphosphate  (cytosol)

2. DTDPglucose 4,6-dehydratase (TDPGDH), EC 4.2.1.46
   DTDPglucose -> DTDP-4-dehydro-6-deoxy-D-glucose + H2O  (cytosol)

3. DTDP-4-dehydrorhamnose 3,5-epimerase (TDPDRE), EC 5.1.3.13
   DTDP-4-dehydro-6-deoxy-D-glucose -> DTDP-4-dehydro-6-deoxy-L-mannose  (cytosol)

4. DTDP-4-dehydrorhamnose reductase (TDPDRR), EC 1.1.1.133
   DTDP-4-dehydro-6-deoxy-L-mannose + H+ + NADPH -> DTDP-L-rhamnose + NADP+  (cytosol)

5. UDPglucose 4-epimerase (UDG4EP)
   DTDPglucose <-> Dtdp-galactose  (cytosol)
   Genes: ABAYE_RS08155 or ABAYE_RS18875

Genes: ABAYE_RS08155, ABAYE_RS18875